Reaction: UTP + H2O = UMP + diphosphate + H(+)
Mass and charge balanced.
Compounds:
- UTP (MNXM1101474; chebi:46398), C9H11N2O15P3, charge -4, SMILES O=C1C=CN([C@@H]2O[C@H](COP(=O)([O-])OP(=O)([O-])OP(=O)([O-])[O-])[C@@H](O)[C@H]2O)C(=O)N1
- H2O (WATER; mnx:WATER), H2O, charge 0, SMILES [H]O[H]
- UMP (MNXM1104823; chebi:57865), C9H11N2O9P, charge -2, SMILES O=C1C=CN([C@@H]2O[C@H](COP(=O)([O-])[O-])[C@@H](O)[C@H]2O)C(=O)N1
- diphosphate (MNXM11; chebi:33019), HO7P2, charge -3, SMILES [H]OP(=O)([O-])OP(=O)([O-])[O-]
- H(+) (MNXM1; mnx:PROTON), H, charge 1, SMILES [H+]

The same reaction in each source database:
- BiGG: H+ + Diphosphate + UMP C9H11N2O9P = H2O H2O + UTP C9H11N2O15P3
- BiGG: Diphosphate + UMP C9H11N2O9P = H2O H2O + UTP C9H11N2O15P3
- BiGG: H+ + UMP C9H11N2O9P + Diphosphate = H2O H2O + UTP C9H11N2O15P3
- KEGG: UTP + H2O <=> UMP + Diphosphate
- MetaCyc: UTP + H2O => UMP + diphosphate + H+
- Rhea: UTP + H2O = UMP + diphosphate + H(+)
- SABIO-RK: H2O + UTP = Diphosphate + UMP
- ModelSEED: H2O + UTP = PPi + 2 H+ + UMP
- VMH: Water + UTP => h + UMP + Diphosphate

Names: Nucleoside triphosphate pyrophosphorylase (utp); Uridine triphosphate pyrophosphohydrolase Pyrimidine metabolism; uridine triphosphate pyrophosphohydrolase; Uridine triphosphate pyrophosphohydrolase; R00662; nucleoside-triphosphate diphosphatase; nucleoside-triphosphate diphosphohydrolase; nucleoside-triphosphate pyrophosphatase; utp pyrophosphorylase; dUTP diphosphatase; ATP diphosphatase; nucleotide diphosphatase
EC numbers: 3.6.1.-; 3.6.1.19 (Transferred entry: 3.6.1.9); 3.6.1.23 (dUTP diphosphatase); 3.6.1.8 (ATP diphosphatase); 3.6.1.9 (nucleotide diphosphatase)
Source identifiers: BiGG NTPP8, BiGG NTPP8_1, BiGG r0166, KEGG R00662, MetaCyc RXN-14139, Rhea 29395, SABIO-RK 202, ModelSEED rxn00463, VMH r0166
MetaNetX MNXR188547
